The signaling pathway mediated by GABAB receptor in CGN neuroprotection
GABAB Receptor Activation Protects Neurons from Apoptosis via IGF-1 Receptor Transactivation. Haijun Tu, et al. J Neurosci. 2010 Jan 13;30(2):749-759. PMC6633015, Figure 8

Schematic representation of the signaling pathway mediated by GABAB receptor in CGN neuroprotection. Activation of GABAB receptor leads to the release of Gβγ subunits from Gi/o-protein to activate PLC/Ca2+-dependent FAK1 pathway, which in turn transactivates IGF-IR to induce Akt phosphorylation through the Src family kinases.

Possible Homo sapiens genes, matched automatically to the figure's text: IGF1, IGF1R, SRC, PI3
